MNXR203528: valine amidinotransferase

Reaction: L-leucine + L-arginine = N-amidino-L-leucine + L-ornithine
Mass and charge balanced.
EC numbers: 2.1.4.4 (valine amidinotransferase)

The same reaction in each source database:
- Rhea 82227: L-leucine + L-arginine = N-amidino-L-leucine + L-ornithine
